MNXR117689: RXN-12677.c

Reaction: (9S,13S,15Z)-12-oxophyto-10,15-dienoate = (Z,S)-pyrethrolone
Not balanced or not checked.

The same reaction in each source database:
- MetaCyc RXN-12677: (9S,13S,15Z)-12-oxophyto-10,15-dienoate => (S)-pyrethrolone
- ModelSEED rxn23097 (RXN-12677.c): 12-OPDA = (S)-pyrethrolone
